A pathway in Saccharomyces cerevisiae.

Interactions (the order is not curated; it follows the arrows of the diagram):
1. glucose-6-phosphate -> glucose-1-phosphate (catalysed by (PGM2, PGM1))
2. glucose-1-phosphate + UTP -> UDP-D-glucose + pyrophosphate (catalysed by (UGP1, YHL012W))
3. UDP-D-glucose + glucose-6-phosphate -> alpha,alpha-trehalose 6-phosphate + UDP (catalysed by (TSL1, TPS3, TPS1))
4. alpha,alpha-trehalose 6-phosphate + H₂O -> trehalose + phosphate (catalysed by TPS2)
5. trehalose + H₂O => beta-D-Glucose (catalysed by (ATH1, NTH1))
6. beta-D-Glucose -> [glycolysis]

Genes and proteins (10): PGM2, UGP1, TPS2, TSL1, PGM1, TPS3, TPS1, YHL012W, ATH1, NTH1

Metabolites: UDP, UTP, alpha,alpha-trehalose 6-phosphate, H₂O, UDP-D-glucose, pyrophosphate, glucose-1-phosphate, beta-D-Glucose, phosphate, glucose-6-phosphate, trehalose

This is the pathway: Trehalose anabolism
Saccharomyces cerevisiae pathway, WikiPathways WP398
Classified as: trehalose biosynthetic pathway

Trehalose is a storage carbohydrate that can either be synthesized or obtained from the external environment. To be utilized as a carbon source, trehalase (EC:3.2.1.28) must convert trehalose and water into two molecules of glucose. S. cerevisiae has two trehalase enzymes, one is an acid trehalase encoded by ATH1 and the other is a neutral trehalase encoded by NTH1. The name "acid" or "neutral" are based on the optimal pH of each enzyme (pH 4.5-5.0 and pH 6.8-7.0, respectively).

Linked pathways: glycolysis
Notes on components:
- ATH1: acid trehalase
- NTH1: neutral trehalase
References:
- François J et al. (2001) Reserve carbohydrates metabolism in the yeast Saccharomyces cerevisiae. FEMS Microbiol Rev. PMID 11152943